Subunit: PRDM5
Organism: Homo sapiens

Complexes listed under this subunit:
- PRDM5 x2 [PDB; PDB:6xaz]